SLC22A9 (Homo sapiens): relations recorded in Comparative Toxicogenomics Database
Pathway Commons computed the links between genes from records about chemicals. Many just mean that two genes share a chemical or a treatment in the cited papers.

SLC22A9 catalyses a step that precedes the step catalysed by AMACR [PMID 12388633, 17680641, 17684125]; CYP2C8 [PMID 12388633, 15289789, 15606441, 18694831]; CYP2C9 [PMID 12152005, 12388633, 12464242, 15289789, 17681167, 18694831 and 1 more]; MPO [PMID 12388633]; UGT1A1 [PMID 12388633, 15843492]; UGT1A10 [PMID 12388633, 15117964, 15535975, 22265884]; UGT1A3 [PMID 12388633, 15117964, 15535975, 15843492]; UGT1A4 [PMID 12388633, 15843492]; UGT1A6 [PMID 12388633, 15843492]; UGT1A7 [PMID 12388633, 15117964, 15843492]; UGT1A8 [PMID 12388633, 15117964, 15843492]; UGT1A9 [PMID 12388633, 15535975, 15843492]; UGT2A1 [PMID 12388633, 22265884]; UGT2B15 [PMID 12388633, 15843492]; UGT2B4 [PMID 12388633, 15843492]; UGT2B7 [PMID 8423545, 8517101, 12388633, 15535975, 15843492, 22265884].
SLC22A9 changes the state of AKR1C3 [PMID 12388633, 14996743]; ALB [PMID 9353694, 9470966, 12388633, 19596536]; APOB [PMID 12388633, 32535746]; APOC3 [PMID 12388633, 32535746]; APP [PMID 11700559, 12388633, 12777371]; AVP [PMID 12388633, 16133044]; BID [PMID 9890559, 12388633, 15489888, 15812552]; CASP3 [PMID 11005569, 11532860, 12388633, 15804060, 15812552, 16184425 and 4 more]; CASP8 [PMID 12388633, 15812552]; CASP9 [PMID 12388633, 15804060]; CCL2 [PMID 11230753, 12388633, 21913898, 36416909]; CCL3 [PMID 12388633, 21913898]; CCL4 [PMID 12388633, 21913898]; CCND1 [PMID 11756231, 12388633]; CNR2 [PMID 12388633, 17397826]; CTNNB1 [PMID 11756231, 12388633]; CXCL10 [PMID 12388633, 21913898]; CXCL8 [PMID 12388633, 31048000, 36416909]; CYP2C9 [PMID 12388633, 15039296]; EDN1 [PMID 12388633, 16133044]; ELAVL1 [PMID 12388633, 18056468]; ERBB4 [PMID 12388633, 12777371]; FN1 [PMID 12388633, 16320596]; HPGD [PMID 12388633, 25526675]; IL10 [PMID 12388633, 15135802].
SLC22A9 changes the state of IL12B [PMID 12388633, 36416909]; IL1B [PMID 9890559, 10388637, 10393680, 10772282, 12388633, 21451212]; IL1RN [PMID 12169827, 12388633]; IL2 [PMID 12388633, 15135802]; IL4 [PMID 11238116, 12388633, 15135802]; IL6 [PMID 10388637, 10393680, 10772282, 12388633, 15379866, 16537180 and 2 more]; INS [PMID 10909992, 12388633]; KEAP1 [PMID 11909699, 12388633]; LDLR [PMID 10395027, 12388633]; MMP2 [PMID 11855680, 17267227]; NFE2L2 [PMID 11909699, 12388633]; NFKB1 [PMID 10602496, 12388633, 15489888]; NGFR [PMID 12388633, 18056468]; PABPN1 [PMID 12388633, 16239242]; PARP1 [PMID 11532860, 12388633, 12663503, 15804060, 15812552, 17873517 and 2 more]; PPARA [PMID 9013583, 12388633]; PPARG [PMID 9013583, 12388633]; PRNP [PMID 10903871, 11855680]; PTGDR2 [PMID 12388633, 15528449, 16256979]; PTGS1 [PMID 9146894, 12388633]; PTGS2 [PMID 9146894, 12388633]; PTK2 [PMID 10192188, 11005569, 11043455, 12388633, 12485869, 15812552 and 8 more]; RELA [PMID 10602496, 12388633, 15489888]; SERPINE1 [PMID 12388633, 16320596]; SLC15A1 [PMID 12388633, 21147219].
SLC22A9 changes the state of TCF7L2 [PMID 11756231, 12388633]; TNF [PMID 9281604, 9890559, 10772282, 12388633, 15379866, 21451212 and 3 more]; TP53 [PMID 12388633, 25596134]; VEGFA [PMID 12388633, 12912967].
SLC22A9 is affected by 17beta-estradiol [PMID 21632981]; Candesartan cilexetil [PMID 17132213]; Heliotrine [PMID 26100227]; O-methyleugenol [PMID 32234424]; Rosiglitazone [PMID 25572481]; Senkirkine [PMID 26100227]; acetylsalicylic acid [PMID 12388633]; aflatoxin B1 [PMID 20106945, 22100608, 27153756]; benzo[a]pyrene [PMID 27901495, 32234424]; birabresib [PMID 35486664]; candesartan [PMID 17132213]; copper(II) sulfate [PMID 19549813]; cyclosporin A [PMID 20106945, 25562108, 27989131]; dehydroepiandrosterone sulfate [PMID 17132213]; diclofenac [PMID 12388633]; ibuprofen [PMID 12388633]; indometacin [PMID 12388633]; ketoprofen [PMID 12388633]; losartan [PMID 17132213]; losartan carboxylic acid [PMID 17132213]; mefenamic acid [PMID 12388633]; naproxen [PMID 12388633]; paracetamol [PMID 12388633]; phenacetin [PMID 12388633]; phenobarbital [PMID 19159669].
SLC22A9 is affected by phorbol 12,13-dibutanoate [PMID 17341544]; piroxicam [PMID 12388633]; probenecid [PMID 17132213, 28629854]; progesterone [PMID 17341544]; pyrrolizidine alkaloid [PMID 26100227]; quercetin [PMID 21632981]; rifampicin [PMID 27199754]; salicylic acid [PMID 12388633]; senecionine [PMID 26100227]; sodium arsenite [PMID 29301061]; staurosporine [PMID 17341544]; sulindac [PMID 12388633]; tetracycline [PMID 11855680]; urethane [PMID 28818685]; valproic acid [PMID 29154799]; valsartan [PMID 17132213]; zidovudine [PMID 24292225].